# FLI1
Type: protein
Organism: Homo sapiens
Identifier: Q01543
Protein name: Friend leukemia integration 1 transcription factor

Targets:
FLI1 up-regulates Megakaryocyte_differentiation (phenotype) (indirect). PMID 28052010
FLI1 up-regulates the activity of Monocyte_differentiation (phenotype) (indirect). PMID 23320737
FLI1 up-regulates the activity of GATA1 by binding. PMID 12556498
FLI1 down-regulates the activity of KLF1 by binding. PMID 12556498
FLI1 increases the expression of ERG by transcriptional regulation (indirect). PMID 21536859
FLI1 increases the expression of GP6 by transcriptional regulation (indirect). PMID 12359731
FLI1 increases the expression of GP9 by transcriptional regulation (indirect). PMID 15466856
FLI1 up-regulates IL10 by transcriptional regulation (indirect). PMID 20879862
FLI1 increases the expression of MPL by transcriptional regulation (indirect). PMID 15466856
FLI1 represses the expression of ANKRD26 by transcriptional regulation. PMID 24430186
FLI1 represses the expression of COL1A2 by transcriptional regulation (indirect). PMID 24058639
FLI1 represses the expression of HOXA10 by transcriptional regulation (indirect). PMID 17688409